Transport reactions in Lacticaseibacillus casei (part 1 of 2)
Subsystem of Koduru2022 - Lactobacillus casei subsp. casei ATCC 393 (BioModels MODEL2210190001), a genome-scale metabolic model of Lacticaseibacillus casei. It holds 165 reactions and 142 genes.

1. L-2-hydroxyisocaproate transport (H+ symport) (2HXICT6)
   L-2-hydroxyisocaproate [cytoplasm] + H+ [cytoplasm] <-> L-2-hydroxyisocaproate [extracellular] + H+ [extracellular]

2. 2-methylbutanal transport (2MBALtr)
   2-Methylbutanal [cytoplasm] <-> 2-Methylbutanal [extracellular]

3. 2-methylbutanoic acid transport (H-symport) (2MBAt6)
   2-methyl butanoic acid [cytoplasm] + H+ [cytoplasm] <-> 2-methyl butanoic acid [extracellular] + H+ [extracellular]

4. 2-methylbutanol transport (2MBOLt)
   2-methylbutanol [cytoplasm] <-> 2-methylbutanol [extracellular]

5. 2-methylpropanoic acid transport (H-symport) (2MPAt6)
   2-methylpropanoic acid [cytoplasm] + H+ [cytoplasm] <-> 2-methylpropanoic acid [extracellular] + H+ [extracellular]

6. 3-methylbutanal transport (3MBALt)
   3-methylbutanal [cytoplasm] <-> 3-methylbutanal [extracellular]

7. 3-methylbutanoic acid transport (H-symport) (3MBAt6)
   3-methylbutanoic acid [cytoplasm] + H+ [cytoplasm] <-> 3-methylbutanoic acid [extracellular] + H+ [extracellular]

8. 3-methylbutanol transport (3MBOLt)
   3-methylbutanol [cytoplasm] <-> 3-methylbutanol [extracellular]

9. acetaldehyde reversible transport (ACALDt)
   Acetaldehyde [extracellular] <-> Acetaldehyde [cytoplasm]

10. N-acetylgalactosamine transport via PEP:Pyr PTS (ACGALpts), EC 2.7.1.69
   N-Acetyl-D-galactosamine [extracellular] + Phosphoenolpyruvate [cytoplasm] -> N-acetylgalactosamine 6-phosphate [cytoplasm] + Pyruvate [cytoplasm]
   Genes: COBRAProtein48 and COBRAProtein47 and COBRAProtein46 and COBRAProtein45 and COBRAProtein50 and COBRAProtein49

11. pyruvate reversible transport via proton symport (PYRt2)
   H+ [extracellular] + Pyruvate [extracellular] <-> H+ [cytoplasm] + Pyruvate [cytoplasm]

12. arbutin transport via PEP Pyr PTS (ARBTpts), EC 2.7.1.69
   Arbutin [extracellular] + Phosphoenolpyruvate [cytoplasm] <-> Arbutin 6-phosphate [cytoplasm] + Pyruvate [cytoplasm]
   Genes: COBRAProtein49

13. D glucosamine transport via PEP Pyr PTS (GAMpts), EC 2.7.1.69
   D-Glucosamine [extracellular] + Phosphoenolpyruvate [cytoplasm] <-> D-Glucosamine 6-phosphate [cytoplasm] + Pyruvate [cytoplasm]
   Genes: COBRAProtein49

14. N-Acetyl-D-glucosamine transport via PEP:Pyr PTS (ACGAMpts), EC 2.7.1.69
   N-Acetyl-D-glucosamine [extracellular] + Phosphoenolpyruvate [cytoplasm] -> N-Acetyl-D-glucosamine 6-phosphate [cytoplasm] + Pyruvate [cytoplasm]
   Genes: (COBRAProtein52 and COBRAProtein50 and COBRAProtein49) or (COBRAProtein50 and COBRAProtein49)

15. acetate transport in/out via proton symport (ACt6)
   Acetate [extracellular] + H+ [extracellular] <-> Acetate [cytoplasm] + H+ [cytoplasm]

16. Acetoin ABC transporter (ACTNabc)
   (R)-Acetoin [extracellular] + ATP [cytoplasm] + H2O [cytoplasm] -> (R)-Acetoin [cytoplasm] + ADP [cytoplasm] + H+ [cytoplasm] + Phosphate [cytoplasm]
   Genes: COBRAProtein65

17. (R)-acetoin diffusion (ACTNdiff)
   (R)-Acetoin [extracellular] <-> (R)-Acetoin [cytoplasm]

18. D alanine transport inout via proton symport (ALA_Dt6)
   D-Alanine [extracellular] + H+ [extracellular] <-> D-Alanine [cytoplasm] + H+ [cytoplasm]
   Genes: COBRAProtein79 or COBRAProtein90

19. L alanine transport inout via proton symport (ALA_Lt6)
   L-Alanine [extracellular] + H+ [extracellular] <-> L-Alanine [cytoplasm] + H+ [cytoplasm]

20. L-arabinoase extracellular transport (ARAB-Lt)
   L-Arabinose [extracellular] <-> L-Arabinose [cytoplasm]
   Genes: COBRAProtein100

21. L-arginine transport in via proton symport (ARGt2)
   L-Arginine [extracellular] + H+ [extracellular] <-> L-Arginine [cytoplasm] + H+ [cytoplasm]

22. L-asparagine transport in via proton symport (ASNt2)
   L-Asparagine [extracellular] + H+ [extracellular] <-> L-Asparagine [cytoplasm] + H+ [cytoplasm]

23. L-aspartate transport in via proton symport (ASPt2)
   L-Aspartate [extracellular] + H+ [extracellular] <-> L-Aspartate [cytoplasm] + H+ [cytoplasm]

24. (R,R)-butanediol transport in/out via diffusion reversible (BTDt1-RR)
   (R,R)-2,3-Butanediol [cytoplasm] <-> (R,R)-2,3-Butanediol [extracellular]

25. Biotin uptake (BTNt2)
   Biotin [extracellular] + H+ [extracellular] -> Biotin [cytoplasm] + H+ [cytoplasm]

26. benzaldehyde transport (BZALt)
   Benzaldehyde [cytoplasm] <-> Benzaldehyde [extracellular]

27. cellobiose transport via PEP:Pyr PTS (CELBpts), EC 2.7.1.69
   cellobiose [extracellular] + Phosphoenolpyruvate [cytoplasm] -> 6-Phospho-beta-D-glucosyl-(1,4)-D-glucose [cytoplasm] + Pyruvate [cytoplasm]
   Genes: (COBRAProtein136 or COBRAProtein146 or COBRAProtein138 or COBRAProtein140 or COBRAProtein141 or COBRAProtein143 or COBRAProtein147) and COBRAProtein145 and (COBRAProtein142 or COBRAProtein135 or COBRAProtein137 or COBRAProtein139 or COBRAProtein144) and COBRAProtein50 and COBRAProtein49

28. choline transport via ABC system (CHLabc)
   ATP [cytoplasm] + Choline [extracellular] + H2O [cytoplasm] -> ADP [cytoplasm] + Choline [cytoplasm] + H+ [cytoplasm] + Phosphate [cytoplasm]
   Genes: COBRAProtein150 and COBRAProtein149

29. Citrate/lactate exchange (CITLACap)
   Citrate [extracellular] + L-Lactate [cytoplasm] -> Citrate [cytoplasm] + L-Lactate [extracellular]

30. citrate transport in/out via proton symport (CITt6)
   Citrate [extracellular] + H+ [extracellular] <-> Citrate [cytoplasm] + H+ [cytoplasm]
   Genes: COBRAProtein157

31. CO2 transport out via diffusion (CO2tr)
   CO2 [extracellular] <-> CO2 [cytoplasm]

32. cytosine transport in/out via proton symporter (CSNt6)
   Cytosine [extracellular] + H+ [extracellular] <-> Cytosine [cytoplasm] + H+ [cytoplasm]
   Genes: COBRAProtein158

33. L-cysteine transport in via proton symport (CYSt2)
   L-Cysteine [extracellular] + H+ [extracellular] <-> L-Cysteine [cytoplasm] + H+ [cytoplasm]

34. Dihydroxyacetone transport via facilitated diffusion (DHAt)
   Dihydroxyacetone [extracellular] <-> Dihydroxyacetone [cytoplasm]
   Genes: COBRAProtein186

35. diacetyl diffusion (DIACTt)
   Diacetyl [cytoplasm] <-> Diacetyl [extracellular]

36. D-lactate transport via proton symport (D-LACt2)
   H+ [extracellular] + D-Lactate [extracellular] <-> H+ [cytoplasm] + D-Lactate [cytoplasm]

37. deoxyribose transport in via proton symporter (DRIBt2)
   Deoxyribose [extracellular] + H+ [extracellular] -> Deoxyribose [cytoplasm] + H+ [cytoplasm]

38. ethanol transport in/out via diffusion (ETOHt1)
   Ethanol [extracellular] <-> Ethanol [cytoplasm]

39. iron II transport via ABC system (FE2abc)
   ATP [cytoplasm] + Fe2 [extracellular] + H2O [cytoplasm] -> ADP [cytoplasm] + Fe2 [cytoplasm] + H+ [cytoplasm] + Phosphate [cytoplasm]
   Genes: COBRAProtein218 or COBRAProtein219

40. folate transport via proton simport (FOLt)
   Folate [extracellular] + H+ [extracellular] <-> Folate [cytoplasm] + H+ [cytoplasm]
   Genes: COBRAProtein230

41. formate transport in via proton symport (FORt)
   Formate [extracellular] + H+ [extracellular] <-> Formate [cytoplasm] + H+ [cytoplasm]

42. D-fructose transport via PEP:Pyr PTS (FRUpts), EC 2.7.1.69
   D-Fructose [extracellular] + Phosphoenolpyruvate [cytoplasm] -> D-Fructose 1-phosphate [cytoplasm] + Pyruvate [cytoplasm]
   Genes: (((COBRAProtein231 or COBRAProtein235 or COBRAProtein236) and (((COBRAProtein233 or COBRAProtein237 or COBRAProtein241 or COBRAProtein145 or COBRAProtein243) and (COBRAProtein240 or COBRAProtein238 or COBRAProtein234)) or COBRAProtein232)) or COBRAProtein242) and COBRAProtein50 and COBRAProtein49 and COBRAProtein239

43. L-fucose transport via proton symport (FUCt)
   L-Fucose [extracellular] + H+ [extracellular] <-> L-Fucose [cytoplasm] + H+ [cytoplasm]

44. 4-aminobutyrate transport in/out via proton symport (GABAt6)
   4-Aminobutanoate [extracellular] + H+ [extracellular] <-> 4-Aminobutanoate [cytoplasm] + H+ [cytoplasm]
   Genes: COBRAProtein255 or COBRAProtein254

45. Galactitol transport via PEP:Pyr PTS (GALTpts), EC 2.7.1.69
   Galactitol [extracellular] + Phosphoenolpyruvate [cytoplasm] -> Galactitol 1-phosphate [cytoplasm] + Pyruvate [cytoplasm]
   Genes: (COBRAProtein273 or COBRAProtein275 or COBRAProtein270 or COBRAProtein267) and (COBRAProtein272 or COBRAProtein269) and (COBRAProtein271 or COBRAProtein274 or COBRAProtein268) and COBRAProtein50 and COBRAProtein49

46. D-gluconate transport via proton symport (GLCNt2)
   D-Gluconate [extracellular] + H+ [extracellular] <-> D-Gluconate [cytoplasm] + H+ [cytoplasm]
   Genes: COBRAProtein284

47. D-glucose transport via PEP:Pyr PTS (GLCpts), EC 2.7.1.69
   D-Glucose [extracellular] + Phosphoenolpyruvate [cytoplasm] -> D-Glucose 6-phosphate [cytoplasm] + Pyruvate [cytoplasm]
   Genes: (COBRAProtein52 and COBRAProtein50 and COBRAProtein49) or (COBRAProtein50 and COBRAProtein49)

48. L glutamine transport via proton symport (GLNt6)
   L-Glutamine [extracellular] + H+ [extracellular] <-> L-Glutamine [cytoplasm] + H+ [cytoplasm]

49. L-glutamine transport via ABC system (GLNabc), EC 3.6.3.21
   ATP [cytoplasm] + L-Glutamine [extracellular] + H2O [cytoplasm] -> ADP [cytoplasm] + L-Glutamine [cytoplasm] + H+ [cytoplasm] + Phosphate [cytoplasm]
   Genes: (COBRAProtein298 and COBRAProtein297) or (COBRAProtein291 and COBRAProtein290 and COBRAProtein289) or (COBRAProtein293 and COBRAProtein292) or (COBRAProtein296 and COBRAProtein295 and COBRAProtein280 and COBRAProtein294)

50. L glutamate transport via proton symport (GLUt6)
   L-Glutamate [extracellular] + H+ [extracellular] <-> L-Glutamate [cytoplasm] + H+ [cytoplasm]

51. L glutamate transport via ABC system (GLUabc), EC 3.6.3.21
   ATP [cytoplasm] + L-Glutamate [extracellular] + H2O [cytoplasm] -> ADP [cytoplasm] + L-Glutamate [cytoplasm] + H+ [cytoplasm] + Phosphate [cytoplasm]
   Genes: COBRAProtein293 or COBRAProtein306

52. glycine betaine transport via ABC system (GLYBabc)
   ATP [cytoplasm] + Glycine betaine [extracellular] + H2O [cytoplasm] -> ADP [cytoplasm] + Glycine betaine [cytoplasm] + H+ [cytoplasm] + Phosphate [cytoplasm]
   Genes: COBRAProtein150 and COBRAProtein149

53. glycolate transport via proton symport (GLYCLTt2r)
   Glycolate [extracellular] + H+ [extracellular] <-> Glycolate [cytoplasm] + H+ [cytoplasm]

54. Glycerol-3-phosphate transport via ABC system (GLYCPabc)
   ATP [cytoplasm] + sn-Glycerol 3-phosphate [extracellular] + H2O [cytoplasm] -> ADP [cytoplasm] + sn-Glycerol 3-phosphate [cytoplasm] + H+ [cytoplasm] + Phosphate [cytoplasm]
   Genes: COBRAProtein314 or COBRAProtein313

55. glycerol transport via uniport (facilitated diffusion) (GLYCt1)
   Glycerol [extracellular] -> Glycerol [cytoplasm]
   Genes: COBRAProtein315 or COBRAProtein186

56. glycine transport inout via proton symport (GLYt6)
   Glycine [extracellular] + H+ [extracellular] <-> Glycine [cytoplasm] + H+ [cytoplasm]
   Genes: COBRAProtein319 or COBRAProtein320 or COBRAProtein318

57. guanine transport in via proton symport (GUAt2)
   Guanine [extracellular] + H+ [extracellular] -> Guanine [cytoplasm] + H+ [cytoplasm]
   Genes: COBRAProtein336

58. H2O transport via diffusion (H2Ot5)
   H2O [extracellular] <-> H2O [cytoplasm]

59. L-histidine transport in via proton symport (HISt6)
   H+ [extracellular] + L-Histidine [extracellular] <-> H+ [cytoplasm] + L-Histidine [cytoplasm]

60. hydroxyphenyl lactate transport (H symport) (HPLACt6)
   (R)-3-(4-Hydroxyphenyl)lactate [cytoplasm] + H+ [cytoplasm] <-> (R)-3-(4-Hydroxyphenyl)lactate [extracellular] + H+ [extracellular]

61. hypoxanthine transport in via proton symport (HXANt2)
   H+ [extracellular] + Hypoxanthine [extracellular] -> H+ [cytoplasm] + Hypoxanthine [cytoplasm]
   Genes: COBRAProtein336

62. L-isoleucine transport via ABC system (ILEabc)
   ATP [cytoplasm] + H2O [cytoplasm] + L-Isoleucine [extracellular] -> ADP [cytoplasm] + H+ [cytoplasm] + L-Isoleucine [cytoplasm] + Phosphate [cytoplasm]
   Genes: COBRAProtein296 and COBRAProtein297

63. L-isoeucine transport in/out via proton symport (ILEt6)
   H+ [extracellular] + L-Isoleucine [extracellular] <-> H+ [cytoplasm] + L-Isoleucine [cytoplasm]
   Genes: COBRAProtein357

64. imidazole lactate transport (H+ symport) (IMLACt6)
   H+ [cytoplasm] + imidazole lactate [cytoplasm] <-> H+ [extracellular] + imidazole lactate [extracellular]

65. indolelactate diffusion (INDLACt)
   Indolelactate [cytoplasm] -> Indolelactate [extracellular]

66. inosine transport in via proton symport (INSt2r)
   H+ [extracellular] + Inosine [extracellular] <-> H+ [cytoplasm] + Inosine [cytoplasm]

67. L-leucine transport via ABC system (LEUabc)
   ATP [cytoplasm] + H2O [cytoplasm] + L-Leucine [extracellular] -> ADP [cytoplasm] + H+ [cytoplasm] + L-Leucine [cytoplasm] + Phosphate [cytoplasm]
   Genes: COBRAProtein296 and COBRAProtein297

68. L-leucine transport in/out via proton symport (LEUt6)
   H+ [extracellular] + L-Leucine [extracellular] <-> H+ [cytoplasm] + L-Leucine [cytoplasm]
   Genes: COBRAProtein357

69. L-lactate reversible transport via proton symport (L-LACt2)
   H+ [cytoplasm] + L-Lactate [cytoplasm] -> H+ [extracellular] + L-Lactate [extracellular]

70. L-lysine transport in/out via proton symport (LYSt6)
   H+ [extracellular] + L-Lysine [extracellular] <-> H+ [cytoplasm] + L-Lysine [cytoplasm]
   Genes: COBRAProtein378

71. Malate/Lactate exchange (MALLACap), EC 4.1.1.101
   L-Lactate [cytoplasm] + L-Malate [extracellular] -> L-Lactate [extracellular] + L-Malate [cytoplasm]
   Genes: COBRAProtein382

72. malate symporter (MALt6)
   H+ [extracellular] + L-Malate [extracellular] -> H+ [cytoplasm] + L-Malate [cytoplasm]
   Genes: COBRAProtein382

73. D-mannose transport via PEP:Pyr PTS (MANpts), EC 2.7.1.69
   D-Mannose [extracellular] + Phosphoenolpyruvate [cytoplasm] -> D-Mannose 6-phosphate [cytoplasm] + Pyruvate [cytoplasm]
   Genes: COBRAProtein390 and COBRAProtein389 and COBRAProtein388 and COBRAProtein50 and COBRAProtein49

74. melibiose transport in via symport (MELIBt2)
   H+ [extracellular] + Melibiose [extracellular] -> H+ [cytoplasm] + Melibiose [cytoplasm]

75. L-methionine transport via ABC system (METabc)
   ATP [cytoplasm] + H2O [cytoplasm] + L-Methionine [extracellular] -> ADP [cytoplasm] + H+ [cytoplasm] + L-Methionine [cytoplasm] + Phosphate [cytoplasm]
   Genes: COBRAProtein394

76. L-methionine transport in via proton symport (METt6)
   H+ [extracellular] + L-Methionine [extracellular] <-> H+ [cytoplasm] + L-Methionine [cytoplasm]

77. manganese transport via ABC system (MNabc), EC 3.6.3.35
   ATP [cytoplasm] + H2O [cytoplasm] + Mn2+ [extracellular] -> ADP [cytoplasm] + H+ [cytoplasm] + Mn2+ [cytoplasm] + Phosphate [cytoplasm]
   Genes: COBRAProtein400 or COBRAProtein401 or COBRAProtein402

78. Nicotinic acid uptake (NACUP)
   Nicotinate [extracellular] -> Nicotinate [cytoplasm]

79. sodium transport out via proton antiport (NAt3)
   H+ [extracellular] + Sodium [cytoplasm] -> H+ [cytoplasm] + Sodium [extracellular]
   Genes: COBRAProtein415 or COBRAProtein416

80. ammonia transport via diffusion (NH4t)
   Ammonium [extracellular] <-> Ammonium [cytoplasm]
   Genes: COBRAProtein419 or COBRAProtein418

81. nitrate transport via ABC system (NO3abc)
   ATP [cytoplasm] + H2O [cytoplasm] + Nitrate [extracellular] -> ADP [cytoplasm] + H+ [cytoplasm] + Nitrate [cytoplasm] + Phosphate [cytoplasm]
   Genes: COBRAProtein422

82. O2 transport in via diffusion (O2tr)
   O2 [extracellular] <-> O2 [cytoplasm]